Published model mus_musculus: Biotin metabolism
Organism: an organism that the file does not name
6 reactions.
The model file names no subsystems; reactions are grouped by the subsystem or pathway that their identifiers have in BiGG, VMH, KEGG or MetaCyc, so a group may be only a fragment of its pathway.

1. Biotin:CoA ligase (AMP-forming);
   ATP_mt + Biotin_mt → Pyrophosphate_mt + Biotinyl-5'-AMP_mt  (mitochondria)

2. Biotinyl-5'-AMP:apo-[carboxylase] ligase (AMP-forming)
   Biotinyl-5'-AMP_mt + Apo-[carboxylase]_mt → AMP_mt + Holo-[carboxylase]_mt  (mitochondria)

3. Biotin:CoA ligase (AMP-forming);
   ATP + Biotin → Pyrophosphate + Biotinyl-5'-AMP  (cytosol)

4. Biotinyl-5'-AMP:apo-[carboxylase] ligase (AMP-forming)
   Biotinyl-5'-AMP + Apo-[carboxylase] → AMP + Holo-[carboxylase]  (cytosol)

5. R04869
   Holo-[carboxylase] → Peptide + N6-D-Biotinyl-L-lysine  (cytosol)

6. N6-D-Biotinyl-L-lysine amidohydrolase
   H2O + N6-D-Biotinyl-L-lysine → L-Lysine + Biotin  (cytosol)